SYNE2: pathway-derived functional interactions
Reactome functional interaction network. Organism: Homo sapiens.

- SYNE2 is functionally linked, without direction, to [same complex, shared input] ACD, H3-4, H4C1, LMNA, LMNB1, POT1, RAD21, REC8, SMC1A, SMC1B, SMC3, STAG1, STAG2, STAG3, SUN1, SUN2, SYCP2, SYCP3, SYNE1, TERF1, TERF2, TERF2IP, TINF2.